One subsystem of  (BioModels MODEL2408040003), a genome-scale metabolic model of an unnamed organism: 3 reactions and 5 genes.

1. Phenylacetyl transferase, EC 2.3.1.-
   Glycine + Phenylacetyl_CoA -> Coenzyme_A + Phenylacetylglycine  (mitochondria)
   Genes: LdBPK_250020 or LdBPK_050180

2. phenylalanine transaminase, EC 2.6.1.1
   2_Oxoglutarate + L_Phenylalanine <-> L_Glutamate + Phenylpyruvate  (cytosol)
   Genes: LdBPK_350840 or LdBPK_362490

3. phenylalanine transaminase, EC 2.6.1.1
   2_Oxoglutarate + L_Phenylalanine <-> L_Glutamate + Phenylpyruvate  (mitochondria)
   Genes: LdBPK_240370

Subsystem: *Phenylalanine Metabolism